Reaction: UDP-D-glucose + Formononetin <-> UDP + Formononetin glucoside (SABIO-RK)

Medicago truncatula: Hexosyltransferases (EC 2.4.1), UGT78G1 (A6XNC6). Source: A functional genomics approach to (iso)flavonoid glycosylation in the model legume Medicago truncatula (PMID 17437063).
  - UDP-D-glucose + Formononetin => UDP + Formononetin glucoside